Relations of Homo sapiens COX6A2 in Comparative Toxicogenomics Database, through Pathway Commons
This database curates links between chemicals and genes. Its gene-to-gene pairs are inferred by rule, often only because both genes are linked to the same chemical, so the cited papers may not show a direct effect.

COX6A2 is affected by 17beta-estradiol [PMID 20823114]; 5-azacytidine [PMID 20823114]; CGP 52608 [PMID 28238834]; O-methyleugenol [PMID 32234424]; Rosiglitazone [PMID 25572481]; aflatoxin B1 [PMID 22100608, 27153756]; benzo[a]pyrene [PMID 20106945, 22228805, 27901495]; bucladesine [PMID 20823114]; carmustine [PMID 15980968]; cyclosporin A [PMID 20106945]; doxorubicin [PMID 26873546, 28940058, 29803840, 30031762]; etoposide [PMID 29397400]; lipopolysaccharide [PMID 31059760]; medroxyprogesterone acetate [PMID 20823114]; paracetamol [PMID 29067470]; propanal [PMID 26079696]; triclosan [PMID 30510588].
COX6A2 is in a complex with RORA.